Curated chemical-gene interactions, Comparative Toxicogenomics Database
Organism: Mammalia

The compound results in increased activity of protein:
- PPARA (PMID 18812576)

Interactions in context:
- the compound inhibits the reaction [Glucose promotes the reaction [Clofibrate results in increased activity of [PPARA protein binds to RXRA protein]]] (PMID 18812576)

Compound: Tolmetin (MeSH D014046)
